A pathway curated in 1 organisms.

Members:
- Glucomannokinase (EC 2.7.1.2, 2.7.1.7), 1 protein: D-glucose + ATP = D-glucose 6-phosphate + ADP + H(+); D-mannose + ATP = D-mannose 6-phosphate + ADP + H(+)

Pathway: mannose metabolism (carbohydrate metabolism).
